Pathway figure: Suggested model for the cAMP-mediated inhibition of DNA replication
Paper: cAMP-mediated Inhibition of DNA Replication and S Phase Progression: Involvement of Rb, p21Cip1, and PCNA. Soheil Naderi, et al. Mol Biol Cell. 2005 Mar;16(3):1527-1542. PMC551513, F8
Automatic matches of the figure's words to Homo sapiens gene names (unchecked): CDK2, PCNA, CDKN1A

Caption: Suggested model for the cAMP-mediated inhibition of DNA replication. In S phase cells, elevation of intracellular levels of cAMP induces the expression of p21Cip1 protein. This leads to inhibition of Cdk2-cyclin kinase activity. Abrogation of Cdk2-cyclin kinase activity in turn leads to expression of hypophosphorylated, active form of Rb (pRb), which leads to disruption of PCNA association with chromatin, and thus inhibition of DNA synthesis. Furthermore, data presented here argue for an additional, Rb-independent pathway through which p21Cip1, possibly via inhibition of Cdk2-cyclin kinase, can regulate PCNA activity and DNA replication. Pre-Rc, prereplication complex.
